MNXR197714: Imidazolonepropionase

Reaction: 4-imidazolone-5-propanoate + H2O = N-formimidoyl-L-glutamate
Mass and charge balanced.
Compounds:
- 4-imidazolone-5-propanoate (MNXM1372142; chebi:77893), C6H7N2O3, charge -1, SMILES O=C([O-])CC[C-]1NC=[NH+]C1=O
- H2O (WATER; mnx:WATER), H2O, charge 0, SMILES [H]O[H]
- N-formimidoyl-L-glutamate (MNXM496; chebi:58928), C6H9N2O4, charge -1, SMILES [NH2+]=CN[C@@H](CCC(=O)[O-])C(=O)[O-]
EC numbers: 3.5.2; 3.5.2.7 (imidazolonepropionase)

The same reaction in each source database:
- BiGG IZPN (Imidazolonepropionase): H+ + N-Formimidoyl-L-glutamate = H2O H2O + 4-Imidazolone-5-propanoate
- BiGG IZPN_1 (Imidazolonepropionase): N-Formimidoyl-L-glutamate = H2O H2O + 4-Imidazolone-5-propanoate
- Rhea 23660: 4-imidazolone-5-propanoate + H2O = N-formimidoyl-L-glutamate
- VMH IZPN: Water + 4-Imidazolone-5-propanoate => h + N-Formimidoyl-L-glutamate
